Organism: Nocardioides sp. (strain ATCC BAA-499 / JS614)

Member: Phospho-N-acetylmuramoyl-pentapeptide-transferase, gene mraY (Noca_3066), UniProt A1SL83, EC 2.7.8.13
  UDP-N-acetyl-alpha-D-muramoyl-L-alanyl-gamma-D-glutamyl-meso-2,6-diaminopimeloyl-D-alanyl-D-alanine + di-trans,octa-cis-undecaprenyl phosphate = di-trans,octa-cis-undecaprenyl diphospho-N-acetyl-alpha-D-muramoyl-L-alanyl-D-glutamyl-meso-2,6-diaminopimeloyl-D-alanyl-D-alanine + UMP [RHEA:28386]
  Cofactors: Mg(2+)
  Location: Cell membrane; Multi-pass membrane protein
  Evidence for the pathway: by sequence model
Member: UDP-N-acetylmuramate--L-alanine ligase, gene murC (Noca_3062), UniProt A1SL79, EC 6.3.2.8
  UDP-N-acetyl-alpha-D-muramate + L-alanine + ATP = UDP-N-acetyl-alpha-D-muramoyl-L-alanine + ADP + phosphate + H(+) [RHEA:23372]
  Location: Cytoplasm
  Function: Cell wall formation.
  Evidence for the pathway: by sequence model
Member: UDP-N-acetylglucosamine--N-acetylmuramyl-(pentapeptide) pyrophosphoryl-undecaprenol N-acetylglucosamine transferase, gene murG (Noca_3063), UniProt A1SL80, EC 2.4.1.227
  di-trans,octa-cis-undecaprenyl diphospho-N-acetyl-alpha-D-muramoyl-L-alanyl-D-glutamyl-meso-2,6-diaminopimeloyl-D-alanyl-D-alanine + UDP-N-acetyl-alpha-D-glucosamine = di-trans,octa-cis-undecaprenyl diphospho-[N-acetyl-alpha-D-glucosaminyl-(1->4)]-N-acetyl-alpha-D-muramoyl-L-alanyl-D-glutamyl-meso-2,6-diaminopimeloyl-D-alanyl-D-alanine + UDP + H(+) [RHEA:31227]
  Location: Cell membrane; Peripheral membrane protein; Cytoplasmic side
  Evidence for the pathway: by sequence model

Pathway: peptidoglycan biosynthesis (cell wall biogenesis) in Nocardioides sp. (strain ATCC BAA-499 / JS614).
